Organism: Pseudomonas aeruginosa PAO1
Location: Cytoplasmic
General function: carbon utilization, cellular catabolic process, oxidation-reduction process, protocatechuate catabolic process, cellular aromatic compound metabolic process
Specific function: iron ion binding, protocatechuate 3,4-dioxygenase activity, catalytic activity, ferric iron binding, oxidoreductase activity, acting on single donors with incorporation of molecular oxygen, incorporation of two atoms of oxygen

## Gene Ontology
Function: iron ion binding; protocatechuate 3,4-dioxygenase activity; catalytic activity; ferric iron binding; oxidoreductase activity, acting on single donors with incorporation of molecular oxygen, incorporation of two atoms of oxygen
Process: carbon utilization; cellular catabolic process; oxidation-reduction process; protocatechuate catabolic process; cellular aromatic compound metabolic process

Protein: protocatechuate 3,4-dioxygenase, beta subunit (pcaH, PA0153)